Reaction catalysed:
- 2,3-dihydroxybenzoate + O2 = 2-carboxy-cis,cis-muconate + 2 H(+)
Rhea reactions: 2,3-dihydroxybenzoate + O2 = 2-carboxy-cis,cis-muconate + 2 H(+) (RHEA:15369)

This is EC 1.13.11.28, 2,3-dihydroxybenzoate 2,3-dioxygenase.
Class: Oxidoreductases (EC 1.-.-.-) > Acting on single donors with incorporation of molecular oxygen (oxygenases). The oxygen incorporated need not be derived from O2 (EC 1.13.-.-) > With incorporation of two atoms of oxygen (EC 1.13.11.-)
Comments:
- Also acts, more slowly, with 2,3-dihydroxy-4-methylbenzoate and 2,3-dihydroxy-4-isopropylbenzoate.
